EC 2.1.1.67: thiopurine S-methyltransferase (BRENDA) (part 1 of 4)
Reaction: S-adenosyl-L-methionine + a thiopurine = S-adenosyl-L-homocysteine + a thiopurine S-methylether
Class: Transferases > Transferring one-carbon groups > Methyltransferases
Synonyms: 6-thiopurine S-methyltransferase, 6-thiopurine transmethylase, mercaptopurine methyltransferase, thiopurine methyl transferase, thiopurine methyltransferase, thiopurine S-methyltransferase, thiopurine-S-methyl-transferase, TMPT, TPMT
KEGG pathways: Drug metabolism - other enzymes

Remy, C.N. Metabolism of thiopyrimidines and thiopurines (1963), J. Biol. Chem., 238, 1078-1084.
Organisms: Mus musculus, Mus musculus Swiss-Webster, Rattus norvegicus
Protein: mouse; Swiss-Webster [Mus musculus]; Swiss-Webster [Mus musculus Swiss-Webster]; rat, Sprague-Dawley [Rattus norvegicus]
Natural substrates and products: S-adenosyl-L-methionine + a thiopurine -> S-adenosyl-L-homocysteine + a thiopurine S-methylether (specific for S-adenosyl-L-methionine) [Mus musculus, Rattus norvegicus, Mus musculus Swiss-Webster]
Substrates and products: S-adenosyl-L-methionine + 2,8-dihydroxy-6-thiopurine -> S-adenosyl-L-homocysteine + 2,8-dihydroxy-6-methylthiopurine [Mus musculus, Rattus norvegicus]; S-adenosyl-L-methionine + 2-amino-6-thiopurine -> S-adenosyl-L-homocysteine + 2-amino-6-methylthiopurine [Mus musculus, Rattus norvegicus]; S-adenosyl-L-methionine + 2-thiothymine -> S-adenosyl-L-homocysteine + 2-methylthiothymine [Mus musculus, Rattus norvegicus, Mus musculus Swiss-Webster]; S-adenosyl-L-methionine + 2-thiouracil -> S-adenosyl-L-homocysteine + thiouracil-2-S-methylether [Mus musculus, Rattus norvegicus, Mus musculus Swiss-Webster]; S-adenosyl-L-methionine + 6-thioguanine -> S-adenosyl-L-homocysteine + 6-methylthioguanine [Mus musculus, Rattus norvegicus, Mus musculus Swiss-Webster]; S-adenosyl-L-methionine + 6-thiopurine -> S-adenosyl-L-homocysteine + 6-methylthiopurine (preferred substrate) [Mus musculus, Rattus norvegicus, Mus musculus Swiss-Webster]; S-adenosyl-L-methionine + 6-thiouric acid -> S-adenosyl-L-homocysteine + 6-methylthiouric acid [Mus musculus, Rattus norvegicus]
Inhibitors (-): 2,3-Dithiopropanol [Mus musculus, Rattus norvegicus]; 2,4-dithiopyrimidine [Mus musculus, Rattus norvegicus]; 2-amino-6-thiopurine [Mus musculus, Rattus norvegicus]; 2-mercaptoethanol [Mus musculus, Rattus norvegicus]; 2-methylthio-4-hydroxypyrimidine (1.8 mM, 45% inhibition) [Mus musculus, Rattus norvegicus]; 2-Methylthiouracil [Mus musculus, Rattus norvegicus]; 5-methyl-2,4-dithiopyrimidine [Mus musculus, Rattus norvegicus]; 6-hydroxy-2-thiopurine [Mus musculus, Rattus norvegicus]; 6-methylthiopurine [Mus musculus, Rattus norvegicus]; glutathione [Mus musculus, Rattus norvegicus]; L-cysteine (1.8 mM, 50% inhibition) [Mus musculus, Rattus norvegicus]; L-homocysteine [Mus musculus, Rattus norvegicus]; L-homocysteine thiolactone [Mus musculus, Rattus norvegicus]; S-adenosyl-L-methionine [Mus musculus, Rattus norvegicus]
KM: 0.2 mM for 6-Thiopurine [Mus musculus]; 1.7 mM for 2-Thiouracil [Mus musculus]
Source tissue: kidney [Mus musculus, Rattus norvegicus]; liver [Mus musculus, Rattus norvegicus]
Thermal stability: 45-56 °C (heat inactivation, 23% of the activity is lost after 20 min at 45°C, 95% activity is lost after 6 min at 56°C) [Mus musculus, Rattus norvegicus]

Woodson, L.C.; Weinshilboum, R.M. Human kidney thiopurine methyltransferase. Purification and biochemical properties (1983), Biochem. Pharmacol., 32, 819-826.
Organisms: Homo sapiens
Protein: human
Natural substrates and products: S-adenosyl-L-methionine + a thiopurine -> S-adenosyl-L-homocysteine + a thiopurine S-methylether (S-methylation, enzyme of major catabolic pathway of thiopurines)
Substrates and products: aliphatic thiol compounds are poor substrates or not methylated, dithiothreitol is no substrate; S-adenosyl-L-methionine + 2-mercaptoethanol -> S-adenosyl-L-homocysteine + 2-methylmercaptoethanol; S-adenosyl-L-methionine + 2-thiouracil -> S-adenosyl-L-homocysteine + thiouracil-2-S-methylether; S-adenosyl-L-methionine + 6-mercaptopurine -> S-adenosyl-L-homocysteine + 6-methylmercaptopurine; S-adenosyl-L-methionine + 6-thioguanine -> S-adenosyl-L-homocysteine + 6-methylthioguanine; S-adenosyl-L-methionine + 6-thiopurine -> S-adenosyl-L-homocysteine + 6-methylthiopurine; S-adenosyl-L-methionine + a thiopurine -> S-adenosyl-L-homocysteine + a thiopurine S-methylether
Metals and ions: Mg2+ (baseline activity 102%)
Activators (+): SKF-525A
Inhibitors (-): 6-methylmercaptopurine; Ethacrynic acid; N-ethylmaleimide; S-adenosyl-L-homocysteine; tropolone
Ki: 0.00075 mM for S-adenosyl-L-homocysteine; 0.85 mM for tropolone
KM: 0.0027 mM for S-adenosyl-L-methionine; 0.3 mM for 6-Mercaptopurine; 0.55 mM for 6-thioguanine; 2 mM for 2-Thiouracil; 168 mM for 2-mercaptoethanol
Specific activity: 1.03 µmol/min/mg
Source tissue: blood; erythrocyte; kidney; lymphocyte
Molecular weight: 36000 Da (gel filtration)
pH optimum: 6.7
Purification: partially

Loo, G.; Smith, J.T. Glutathione: an endogenous substrate for thiopurine methyltransferase? (1985), Biochem. Biophys. Res. Commun., 126, 1201-1207.
Organisms: Rattus norvegicus
Protein: rat, Sprague-Dawley
Natural substrates and products: S-adenosyl-L-methionine + a thiopurine -> S-adenosyl-L-homocysteine + a thiopurine S-methylether
Substrates and products: glutathione is no substrate; S-adenosyl-L-methionine + 6-thiopurine -> S-adenosyl-L-homocysteine + 6-methylthiopurine
Inhibitors (-): glutathione; S-Methylglutathione
Localisation: cytosol
Source tissue: kidney

Ames, M.M.; Selassie, C.D.; Woodson, L.C.; Van Loon, J.A.; Hansch, C.; Weinshilboum, R.M. Thiopurine methyltransferase: structure-activity relationships for benzoic acid inhibitors and thiophenol substrates (1986), J. Med. Chem., 29, 354-358.
Organisms: Homo sapiens
Protein: human
Natural substrates and products: S-adenosyl-L-methionine + a thiopurine -> S-adenosyl-L-homocysteine + a thiopurine S-methylether (enzyme plays an important role in metabolism of heterocyclic sulfhydryl drugs such as 6-thiopurine and 6-thioguanine)
Substrates and products: S-adenosyl-L-methionine + 2-aminothiophenol -> S-adenosyl-L-homocysteine + 2-methylsulfanylphenylamine; S-adenosyl-L-methionine + 2-bromothiophenol -> S-adenosyl-L-homocysteine + 1-bromo-2-methylsulfanylbenzene; S-adenosyl-L-methionine + 2-methoxythiophenol -> S-adenosyl-L-homocysteine + 1-methoxy-2-methylsulfanylbenzene; S-adenosyl-L-methionine + 3-methoxythiophenol -> S-adenosyl-L-homocysteine + 1-methylsulfanyl-3-methoxybenzene; S-adenosyl-L-methionine + 4-(aminomethoxy)thiophenol -> S-adenosyl-L-homocysteine + 1-aminomethoxy-4-methylsulfanylbenzene; S-adenosyl-L-methionine + 4-bromothiophenol -> S-adenosyl-L-homocysteine + 1-bromo-4-methylsulfanylbenzene; S-adenosyl-L-methionine + 4-chlorothiophenol -> S-adenosyl-L-homocysteine + 1-chloro-4-methylsulfanylbenzene; S-adenosyl-L-methionine + 4-fluorothiophenol -> S-adenosyl-L-homocysteine + 1-fluoro-4-methylsulfanylbenzene; S-adenosyl-L-methionine + 4-methoxythiophenol -> S-adenosyl-L-homocysteine + 1-methoxy-4-methylsulfanylbenzene; S-adenosyl-L-methionine + 4-methylthiophenol -> S-adenosyl-L-homocysteine + 1-methyl-4-methylsulfanylbenzene; S-adenosyl-L-methionine + 4-nitrothiophenol -> S-adenosyl-L-homocysteine + 1-methylsulfanyl-4-nitrobenzene; S-adenosyl-L-methionine + 4-thiobenzoate -> S-adenosyl-L-homocysteine + 4-methylsulfanyl benzoate; S-adenosyl-L-methionine + 6-thiopurine -> S-adenosyl-L-homocysteine + 6-methylthiopurine; S-adenosyl-L-methionine + a thiopurine -> S-adenosyl-L-homocysteine + a thiopurine S-methylether
Inhibitors (-): 3,4,5-triiodobenzoic acid; 3,4-dimethoxybenzoic acid; 3,5-dichlorobenzoic acid; 3,5-dihydroxy-4-methoxybenzoic acid; 3,5-dimethylbenzoic acid; 3,5-dinitrobenzoic acid; 3-bromo-5-hydroxy-4-methoxybenzoic acid; 3-chloro-5-hydroxy-4-methoxybenzoic acid; 3-hydroxy-4,5-dimethoxybenzoic acid; 3-hydroxy-4-methoxy-5-(dimethylamino)benzoic acid; 3-hydroxy-4-methoxy-5-nitrobenzoic acid; 3-hydroxy-4-methoxybenzoic acid; 3-hydroxy-5-iodo-4-methoxybenzoic acid; 4-hydroxy-3-methoxybenzoic acid; benzoic acid (substituted benzoic acids, benzoic acid compounds, noncompetitive inhibition)
KM: various thiophenols as substrates, Km 0.0008-0.0078
Source tissue: erythrocyte; kidney
Purification: partially
Application: medicine (enzyme activity might represent one factor responsible for variations in the therapeutic or toxic effects of thiopurine and thiopyrimidine drugs used clinically to treat recipients of transplanted kidneys and patients with renal disease such as glomerulonephritis)

Van Loon, J.A.; Weinshilboum, R.M. Thiopurine methyltransferase isozymes in human renal tissue (1990), Drug Metab. Dispos., 18, 632-638.
Organisms: Homo sapiens, Mus musculus
Protein: human [Homo sapiens]; mouse [Mus musculus]
Natural substrates and products: S-adenosyl-L-methionine + a thiopurine -> S-adenosyl-L-homocysteine + a thiopurine S-methylether [Mus musculus, Homo sapiens]
Substrates and products: S-adenosyl-L-methionine + 6-mercaptopurine -> S-adenosyl-L-homocysteine + 6-methylmercaptopurine [Mus musculus]; S-adenosyl-L-methionine + 6-mercaptopurine -> S-adenosyl-L-homocysteine + 6-methylmercaptopurine (immunosuppressant medication) [Homo sapiens]; S-adenosyl-L-methionine + 6-thioguanine -> S-adenosyl-L-homocysteine + 6-methylthioguanine [Mus musculus, Homo sapiens]
Inhibitors (-): 3,4-dimethoxy-5-hydroxybenzoic acid [Homo sapiens]; 6-Mercaptopurine [Homo sapiens]; benzoic acid (benzoic acid derivatives) [Homo sapiens]
Ki: 0.00802 mM for 6-Mercaptopurine (isoenzyme II) [Homo sapiens]; 0.0107 mM for 3,4-dimethoxy-5-hydroxybenzoic acid (isoenzyme II) [Homo sapiens]; 0.0113 mM for 6-Mercaptopurine (isoenzyme I) [Homo sapiens]; 0.0113 mM for 3,4-dimethoxy-5-hydroxybenzoic acid (isoenzyme I) [Homo sapiens]
KM: 0.00637 mM for S-adenosyl-L-methionine (isoenzyme II) [Homo sapiens]; 0.00722 mM for S-adenosyl-L-methionine (isoenzyme I) [Homo sapiens]; 0.224 mM for 6-Mercaptopurine (isoenzyme II) [Homo sapiens]; 0.307 mM for 6-Mercaptopurine (isoenzyme I) [Homo sapiens]
Localisation: cytoplasm [Mus musculus, Homo sapiens]
Source tissue: kidney [Mus musculus, Homo sapiens]; liver [Mus musculus, Homo sapiens]; lymphocyte [Homo sapiens]
Molecular weight: 30000 Da (2 isozymes, gel filtration) [Homo sapiens]
pH optimum: 6.5 [Homo sapiens]
Purification: 2 isozymes [Homo sapiens]

Szumlanski, C.L.; Honchel, R.; Scott, M.C.; Weinshilboum, R.M. Human liver thiopurine methyltransferase pharmacogenetics: biochemical properties, liver-erythrocyte correlation and presence of isozymes (1992), Pharmacogenetics, 2, 148-159.
Organisms: Homo sapiens, Mus musculus
Protein: human [Homo sapiens]; mouse [Mus musculus]
Natural substrates and products: S-adenosyl-L-methionine + a thiopurine -> S-adenosyl-L-homocysteine + a thiopurine S-methylether [Mus musculus, Homo sapiens]
Substrates and products: S-adenosyl-L-methionine + 6-mercaptopurine -> S-adenosyl-L-homocysteine + 6-methylmercaptopurine [Mus musculus, Homo sapiens]; S-adenosyl-L-methionine + 6-thioguanine -> S-adenosyl-L-homocysteine + 6-methylthioguanine [Mus musculus, Homo sapiens]
Inhibitors (-): S-adenosyl-L-homocysteine [Homo sapiens]; tropolone [Homo sapiens]
KM: 0.0024 mM for S-adenosyl-L-methionine (cell lysate) [Homo sapiens]; 0.0027 mM for S-adenosyl-L-methionine [Homo sapiens]; 0.29 mM for 6-Mercaptopurine (cell lysate) [Homo sapiens]; 0.3 mM for 6-Mercaptopurine [Homo sapiens]; 0.32 mM for 6-Mercaptopurine [Homo sapiens]; 0.58 mM for 6-Mercaptopurine [Homo sapiens]
Localisation: cytoplasm [Mus musculus, Homo sapiens]
Source tissue: blood [Homo sapiens]; erythrocyte [Homo sapiens]; kidney [Mus musculus, Homo sapiens]; liver [Mus musculus, Homo sapiens]; lymphocyte [Homo sapiens]
pH optimum: 6.6 [Homo sapiens]
pH range: 3.5-8.6 [Homo sapiens]
Storage: 80°C, activity in cell lysate is stable during storage [Homo sapiens]

Deininger, M.; Szumlanski, C.L.; Otterness, D.M.; Van Loon, J.; Ferber, W.; Weinshilboum, R.M. Purine substrates for human thiopurine methyltransferase (1994), Biochem. Pharmacol., 48, 2135-2138.
Organisms: Homo sapiens
Protein: human
Natural substrates and products: S-adenosyl-L-methionine + a thiopurine -> S-adenosyl-L-homocysteine + a thiopurine S-methylether
Substrates and products: S-adenosyl-L-methionine + 6-hydroxy-8-mercaptopurine -> S-adenosyl-L-homocysteine + 6-hydroxy-8-methylmercaptopurine; S-adenosyl-L-methionine + 6-mercaptopurine -> S-adenosyl-L-homocysteine + 6-methylmercaptopurine; S-adenosyl-L-methionine + 6-mercaptopurine-riboside -> S-adenosyl-L-homocysteine + 6-methylmercaptopurine-riboside; S-adenosyl-L-methionine + 6-mercaptopurine-riboside-5'-monophosphate -> S-adenosyl-L-homocysteine + 6-methylmercaptopurine-riboside-5'-monophosphate; S-adenosyl-L-methionine + 6-mercaptopurine-riboside-5'-triphosphate -> S-adenosyl-L-homocysteine + 6-methylmercaptopurine-riboside-5'-triphosphate; S-adenosyl-L-methionine + 6-selenoguanine-riboside -> S-adenosyl-L-homocysteine + 6-methylselenoguanine-riboside; S-adenosyl-L-methionine + 6-selenopurine -> S-adenosyl-L-homocysteine + 6-methylselenopurine; S-adenosyl-L-methionine + 6-selenopurine-riboside -> S-adenosyl-L-homocysteine + 6-methylselenopurine-riboside; S-adenosyl-L-methionine + 6-thioguanine -> S-adenosyl-L-homocysteine + 6-methylthioguanine; S-adenosyl-L-methionine + 6-thioguanine-riboside -> S-adenosyl-L-homocysteine + 6-methylthioguanine-riboside; S-adenosyl-L-methionine + 6-thioguanine-riboside-5'-monophosphate -> S-adenosyl-L-homocysteine + 6-methylthioguanine-riboside-5'-monophosphate; S-adenosyl-L-methionine + 7-methyl-6-mercaptopurine -> S-adenosyl-L-homocysteine + ?; S-adenosyl-L-methionine + 8-hydroxy-6-mercaptopurine -> S-adenosyl-L-homocysteine + 8-hydroxy-6-methylmercaptopurine; S-adenosyl-L-methionine + 9(n-propyl)6-thioguanine -> S-adenosyl-L-homocysteine + 9(n-propyl)6-methylthioguanine; S-adenosyl-L-methionine + 9-(n-butyl)-6-mercaptopurine -> S-adenosyl-L-homocysteine + 9-(n-butyl)-6-methylmercaptopurine; S-adenosyl-L-methionine + 9-ethyl-6-mercaptopurine -> S-adenosyl-L-homocysteine + 9-ethyl-6-methylmercaptopurine
Inhibitors (-): 2,8-dihydroxy-6-mercaptopurine; 2-Hydroxy-6-mercaptopurine; 3,4-dimethoxy-5-hydroxybenzoic acid
Ki: 0.01 mM for 3,4-dimethoxy-5-hydroxybenzoic acid; 0.027 mM for 2-Hydroxy-6-mercaptopurine
KM: 0.0291 mM for 6-selenopurine; 0.0518 mM for 6-selenopurine-riboside; 0.0961 mM for 8-hydroxy-6-mercaptopurine; 0.138 mM for 6-hydroxy-8-mercaptopurine; 0.139 mM for 6-selenoguanine-riboside; 0.159 mM for 9-(n-propyl)-6-thioguanine; 0.231 mM for 7-methyl-6-mercaptourine; 0.292 mM for 9-(n-butyl)6-mercaptopurine; 0.372 mM for 9-ethyl-6-mercaptopurine; 0.383 mM for 6-Mercaptopurine; 0.557 mM for 6-thioguanine; 0.761 mM for 6-thioguanine-riboside; 0.89 mM for 6-mercaptopurine-riboside-5'-triphosphate; 1.04 mM for 6-thioguanine-riboside-5'-monophosphate; 1.17 mM for 6-mercaptopurine-riboside; 1.27 mM for 6-mercaptopurine-riboside-5'-monophosphate
Source tissue: kidney; liver
Purification: 2 isozymes

Krynetski, E.Y.; Krynetskaia, N.F.; Yanishevski, Y.; Evans, W.E. Methylation of mercaptopurine, thioguanine, and their nucleotide metabolites by heterologously expressed human thiopurine S-methyltransferase (1995), Mol. Pharmacol., 47, 1141-1147.
Organisms: Homo sapiens
Protein: human
Natural substrates and products: S-adenosyl-L-methionine + a thiopurine -> S-adenosyl-L-homocysteine + a thiopurine S-methylether
Substrates and products: S-adenosyl-L-methionine + 6-mercaptopurine -> S-adenosyl-L-homocysteine + 6-methylmercaptopurine; S-adenosyl-L-methionine + 6-thiodeoxyguanosine <=> S-adenosyl-L-homocysteine + 6-thiodeoxyguanosine S-methylether; S-adenosyl-L-methionine + 6-thiodeoxyguanosine monophosphate -> S-adenosyl-L-homocysteine + 6-methylthiodeoxyguanosine monophosphate; S-adenosyl-L-methionine + 6-thiodeoxyinosine <=> S-adenosyl-L-homocysteine + 6-thiodeoxyinosine S-methylether; S-adenosyl-L-methionine + 6-thiodeoxyinosine monophosphate -> S-adenosyl-L-homocysteine + 6-methyl thiodeoxyinosine monophosphate; S-adenosyl-L-methionine + 6-thioguanine -> S-adenosyl-L-homocysteine + 6-methylthioguanine; S-adenosyl-L-methionine + 6-thioguanine-riboside -> S-adenosyl-L-homocysteine + 6-methylthioguanine-riboside; S-adenosyl-L-methionine + 6-thioguanosine monophosphate -> S-adenosyl-L-homocysteine + 6-methyl thioguanosine monophosphate; S-adenosyl-L-methionine + 6-thioinosine -> S-adenosyl-L-homocysteine + 6-methylmercaptopurine riboside; S-adenosyl-L-methionine + 6-thioinosine monophosphate -> S-adenosyl-L-homocysteine + 6-methyl thioinosine monophosphate
KM: 0.0106 mM for 6-Mercaptopurine (recombinant enzyme, expressed in yeast); 0.0127 mM for 6-thiodeoxyinosine (recombinant enzyme, expressed in yeast); 0.0181 mM for 6-thioguanine (recombinant enzyme, expressed in yeast); 0.0257 mM for 6-thioinosine 5'-monophosphate (recombinant enzyme, expressed in yeast); 0.0261 mM for 6-thioguanosine (recombinant enzyme, expressed in yeast); 0.0271 mM for 6-thioguanosine 5-monophosphate (recombinant enzyme, expressed in yeast); 0.0551 mM for 6-thioinosine (recombinant enzyme, expressed in yeast); 0.1314 mM for 6-thiodeoxyguanosine (recombinant enzyme, expressed in yeast)
Localisation: cytosol
Source tissue: erythrocyte; intestine; kidney; leukocyte; liver
Molecular weight: 28000 Da
Cloning: cDNA cloning, heterologous expression in yeast
Application: medicine

Krynetski, E.Y.; Schuetz, J.D.; Galpin, A.J.; Pui, C.H.; Relling, M.V.; Evans, W.E. A single point mutation leading to loss of catalytic activity in human thiopurine S-methyltransferase (1995), Proc. Natl. Acad. Sci. USA, 92, 949-953.
Organisms: Homo sapiens
Protein: human
Natural substrates and products: S-adenosyl-L-methionine + a thiopurine -> S-adenosyl-L-homocysteine + a thiopurine S-methylether
Substrates and products: S-adenosyl-L-methionine + 6-thioguanine -> S-adenosyl-L-homocysteine + 6-methylthioguanine
Localisation: cytoplasm
Source tissue: blood; erythrocyte; kidney; liver; lymphocyte
Cloning: cDNA cloning, heterologous expression in yeast
Application: medicine

Lysaa, R.A.; Giverhaug, T.; Wold, H.L.; Aarbakke, J. Inhibition of human thiopurine methyltransferase by furosemide, bendroflumethiazide and trichlormethiazide (1996), Eur. J. Clin. Pharmacol., 49, 393-396.
Organisms: Homo sapiens
Protein: human
Natural substrates and products: S-adenosyl-L-methionine + a thiopurine -> S-adenosyl-L-homocysteine + a thiopurine S-methylether (S-methylation, enzyme of major catabolic pathway of thiopurines)
Substrates and products: S-adenosyl-L-methionine + 6-mercaptopurine -> S-adenosyl-L-homocysteine + 6-methylmercaptopurine; S-adenosyl-L-methionine + a thiopurine -> S-adenosyl-L-homocysteine + a thiopurine S-methylether
Inhibitors (-): 5-amino-salicylic acid; bendroflumethiazide; benzoic acid (benzoic acid derivatives); Furosemide; sulphasalazine; trichlormethiazide
Source tissue: blood; erythrocyte; kidney; liver; lymphocyte
Application: medicine

Stupans, I.; Kirlich, A.; McKinnon, R.A. Human thiopurine methyltransferase: no evidence of activation by its substrates (1997), Life Sci., 62, 343-350.
Organisms: Homo sapiens
Protein: human
Natural substrates and products: S-adenosyl-L-methionine + a thiopurine -> S-adenosyl-L-homocysteine + a thiopurine S-methylether
Substrates and products: S-adenosyl-L-methionine + 6-mercaptopurine -> S-adenosyl-L-homocysteine + 6-methylmercaptopurine
Inhibitors (-): 2,8-dihydroxy-6-mercaptopurine; 2-Hydroxy-6-mercaptopurine; 6-thioguanine (mixed inhibitor of 6-mercaptopurine methylation)
Ki: 0.45 mM for 6-thioguanine; 0.9 mM for 6-thioguanine
KM: 0.38 mM for 6-Mercaptopurine (kidney enzyme); 0.58 mM for 6-Mercaptopurine (liver enzyme); 0.99 mM for 6-Mercaptopurine (recombinant enzyme, baculovirus expressed)
Localisation: cytosol
Source tissue: erythrocyte
Cloning: baculovirus expressed
Application: medicine

Fessing, M.Y.; Belkov, V.M.; Krynetski, E.Y.; Evans, W.E. Molecular cloning and functional characterization of the cDNA encoding the murine thiopurine S-methyltransferase (TPMT) (1998), FEBS Lett., 424, 143-145.
Organisms: Homo sapiens, Mus musculus
Protein: human [Homo sapiens]; Tpmt (O55060) (Tpmt (O55060): mouse; Tpmt (O55060): mouse, strain C57/BL6, GenBank accession number) [Mus musculus]
Natural substrates and products: S-adenosyl-L-methionine + a thiopurine -> S-adenosyl-L-homocysteine + a thiopurine S-methylether [Homo sapiens, Mus musculus]
Substrates and products: S-adenosyl-L-methionine + 6-mercaptopurine -> S-adenosyl-L-homocysteine + 6-methylmercaptopurine [Homo sapiens, Mus musculus]; S-adenosyl-L-methionine + 6-thioguanine -> S-adenosyl-L-homocysteine + 6-methylthioguanine [Homo sapiens, Mus musculus]
Localisation: cytoplasm [Homo sapiens, Mus musculus]; cytosol [Homo sapiens, Mus musculus]
Source tissue: blood [Homo sapiens]; erythrocyte [Homo sapiens]; kidney [Homo sapiens, Mus musculus]; liver [Homo sapiens, Mus musculus]
Molecular weight: 28000 Da [Homo sapiens]
Cloning: cDNA cloned and heterologous expressed in rabbit reticulocytes and wheat germ lysate [Mus musculus]
Application: medicine [Homo sapiens]

Kroeplin, T.; Iven, H. Methylation of 6-mercaptopurine and 6-thioguanine by thiopurine S-methyltransferase. A comparison of activity in red blood cell samples of 199 blood donors (2000), Eur. J. Clin. Pharmacol., 56, 343-345.
Organisms: Homo sapiens
Protein: human
Natural substrates and products: S-adenosyl-L-methionine + a thiopurine -> S-adenosyl-L-homocysteine + a thiopurine S-methylether
Substrates and products: S-adenosyl-L-methionine + 6-mercaptopurine -> S-adenosyl-L-homocysteine + 6-methylmercaptopurine; S-adenosyl-L-methionine + 6-thioguanine -> S-adenosyl-L-homocysteine + 6-methylthioguanine
KM: 0.13 mM for 6-thioguanine; 0.156 mM for 6-Mercaptopurine
Source tissue: blood; erythrocyte; kidney

Dervieux, T.; Blanco, J.G.; Krynetski, E.Y.; Vanin, E.F.; Roussel, M.F.; Relling, M.V. Differing contribution of thiopurine methyltransferase to mercaptopurine versus thioguanine effects in human leukemic cells (2001), Cancer Res., 61, 5810-5816.
Organisms: Homo sapiens, Mus musculus
Protein: human; HeLa cells; 293T cells [Homo sapiens]; NIH-3T3 cells [Mus musculus]
Natural substrates and products: S-adenosyl-L-methionine + a thiopurine -> S-adenosyl-L-homocysteine + a thiopurine S-methylether [Mus musculus, Homo sapiens]
Substrates and products: S-adenosyl-L-methionine + 6-mercaptopurine -> S-adenosyl-L-homocysteine + 6-methylmercaptopurine [Mus musculus, Homo sapiens]; S-adenosyl-L-methionine + 6-thioguanine -> S-adenosyl-L-homocysteine + 6-methylthioguanine [Mus musculus, Homo sapiens]
Localisation: cytosol [Mus musculus, Homo sapiens]
Source tissue: fibroblast [Mus musculus]
Cloning: retroviral gene transfer [Homo sapiens]

Weinshilboum, R. Thiopurine pharmacogenetics: Clinical and molecular studies of thiopurine methyltransferase (2001), Drug Metab. Dispos., 29, 601-605.
Organisms: Homo sapiens
Protein: human
Natural substrates and products: S-adenosyl-L-methionine + a thiopurine -> S-adenosyl-L-homocysteine + a thiopurine S-methylether
Substrates and products: S-adenosyl-L-methionine + 6-mercaptopurine -> S-adenosyl-L-homocysteine + 6-methylmercaptopurine; S-adenosyl-L-methionine + 6-thioguanine -> S-adenosyl-L-homocysteine + 6-methylthioguanine
Inhibitors (-): benzoic acid
Application: medicine (enzyme may be a target for clinically significant drug interactions, the common genetic polymorphism might be a risk factor for the occurence of therapy-dependent secondary leukemia)

Keizer-Garritsen, J.J.; Brouwer, C.; Lambooy, L.H.; Ter Riet, P.; Bokkerink, J.P.; Trijbels, F.J.; De Abreu, R.A. Measurement of thiopurine S-methyltransferase activity in human blood samples based on high-performance liquid chromatography: reference values in erythrocytes from children (2003), Ann. Clin. Biochem., 40, 86-93.
Organisms: Homo sapiens
Substrates and products: S-adenosyl-L-methionine + 6-mercaptopurine -> S-adenosyl-L-homocysteine + 6-methylmercaptopurine
KM: 0.00665 mM for S-adenosyl-L-methionine (Molt-F4 cell); 0.0119 mM for S-adenosyl-L-methionine (erythrocyte); 0.0164 mM for S-adenosyl-L-methionine (peripheral blood mononuclear cell); 0.54 mM for 6-Mercaptopurine (erythrocyte); 0.65 mM for 6-Mercaptopurine (Molt-F4 cell); 0.85 mM for 6-Mercaptopurine (peripheral blood mononuclear cell)
Source tissue: erythrocyte; MOLT-4F cell; peripheral blood mononuclear cell
Application: analysis (monitoring of 6-thiopurine S-methyltransferase activity is especially important when patients are treated with 6-thiopurine drugs (drugs in treatment of acute lymphoblastic leukemia), since severe bone marrow toxicity may be induced if patients have deficient 6-thiopurine S-methyltransferase activity. The HPLC-based method enables the rapid screening of 6-6-thiopurine S-methyltransferase activities in patients treated with 6-thiopurines)
Names used: 6-thiopurine S-methyltransferase; TPMT

Hamdan-Khalil, R.; Allorge, D.; Lo-Guidice, J.M.; Cauffiez, C.; Chevalier, D.; Spire, C.; Houdret, N.; Libersa, C.; Lhermitte, M.; Colombel, J.F.; Gala, J.L.; Broly, F. In vitro characterization of four novel non-functional variants of the thiopurine S-methyltransferase (2003), Biochem. Biophys. Res. Commun., 309, 1005-1010.
Organisms: Homo sapiens
Protein: natural variant Glu28Val, TPMT*13; natural variant Gly144Arg, variant TPMT*10; natural variant His227Gln, variant TPMT*7; natural variant Ser125Leu, variant TPMT*12; wild-type variant
Substrates and products: S-adenosyl-L-methionine + 6-thioguanine -> S-adenosyl-L-homocysteine + 6-methylthioguanine
KM: 0.0349 mM for 6-thioguanine; 0.0555 mM for 6-thioguanine (the Km-value of the variant Ser125Leu is 1.6fold higher than the Km-value of the wild-type variant, the ratio of Vmax to Km-value is 27% of the wild-type ratio); 0.0635 mM for 6-thioguanine (the Km-value of the variant Gly144Arg is 1.8fold higher than the Km-value of the wild-type variant, the ratio of Vmax to Km-value is 31% of the wild-type ratio); 0.0759 mM for 6-thioguanine (the Km-value of the variant Glu28Val is 2.2fold higher than the Km-value of the wild-type variant, the ratio of Vmax to KM-value is 58% of the wild-type ratio); 0.1799 mM for 6-thioguanine (the Km-value of the variant Gly144Arg is 5.1fold higher than the Km-value of the wild-type variant, the ratio of Vmax to KM-value is 10.4% of the wild-type ratio)
Application: medicine (the knowledge of the genetic basis of interindividual variability in thiopurine S-methyltransferase activity could enhance the efficiency of genotyping methods to preduct patients at risk of inadequate response to thiopurine therapy); medicine (the knowledge of the genetic basis of interindividual variability in thiopurine S-methyltransferase activity could enhance the efficiency of genotyping methods to product patients at risk of inadequate response to thiopurine therapy)
Names used: TPMT

Hamdan-Khalil, R.; Gala, J.L.; Allorge, D.; Lo-Guidice, J.M.; Horsmans, Y.; Houdret, N.; Broly, F. Identification and functional analysis of two rare allelic variants of the thiopurine S-methyltransferase gene, TPMT*16 and TPMT*19 (2005), Biochem. Pharmacol., 69, 525-529.
Organisms: Homo sapiens
Protein: TPMT (P51580) (TPMT (P51580): variant Arg163His, i.e. variant TPMT*16, loss-of function allele of TPMT, patients heterozygous for the Arg163His mutation are intermediate methylators; TPMT (P51580): variant Lys122Thr, i.e. variant TPMT*19, missense mutation in patients with Crohn's disease, patients heterozygous for the Lys122Thr mutation have normal TPMT activity; TPMT (P51580): wild-type variant TPMT*1)
Substrates and products: S-adenosyl-L-methionine + 6-thioguanine -> S-adenosyl-L-homocysteine + 6-methylthioguanine
KM: 0.0152 mM for 6-thioguanine; 0.0188 mM for 6-thioguanine (1.2fold increase in KM-value compared to wild-type variant); 0.0448 mM for 6-thioguanine (2.9fold increase in KM-value compared to wild-type variant)
Application: medicine (identification of a novel non-functional allele of the thiopurine S-methyltransferase gene enhances the efficiency of genotyping methods to predict patients at risk of an inadequate response to thiopurine therapy)
Names used: thiopurine S-methyltransferase; TPMT

Brouwer, C.; de Abreu, R.A.; Keizer-Garritsen, J.J.; Lambooy, L.H.; Ament, K.; ter Riet, P.G.; van Wering, E.R.; Trijbels, F.J.; Veerman, A.J.; Hoogerbrugge, P.M.; Bokkerink, J.P. Thiopurine methyltransferase in acute lymphoblastic leukaemia: biochemical and molecular biological aspects (2005), Eur. J. Cancer, 41, 613-623.
Organisms: Homo sapiens
Localisation: cytosol
Source tissue: erythrocyte (TPMT activity is significantly lower in patients with acute lymphoblastic leukemia compared to control. Increase of TPMT activity during maintainance treatment with 6-mercaptopurine and already after induction therapy (treatment with antifolates, e.g. methotrexate and trimethoprim), before the patients receive 6-mercaptopurine)
Application: analysis (monitoring of TPMT activity may be of benefit to improve thiopurine therapy)
Names used: thiopurine S-methyltransferase; TPMT

Xin, H.W.; Fischer, C.; Schwab, M.; Klotz, U. Thiopurine S-methyltransferase as a target for drug interactions (2005), Eur. J. Clin. Pharmacol., 61, 395-398.
Organisms: Homo sapiens
Substrates and products: S-adenosyl-L-methionine + 6-thioguanine -> S-adenosyl-L-homocysteine + 6-methylthioguanine
Inhibitors (-): Azathioprine (IC50: 0.43-0.532 mM); Furosemide (IC50: 0.015-0.019 mM, has the potential to inhibit thiopurine S-methyltransferase in patients with chronic inflammatory bowel disease); piretanide (IC50: 0.3-0.313 mM); testosterone (IC50: 0.03-0.072 mM)
IC50: 0.015-0.019 mM for Furosemide (IC50: 0.015-0.019 mM, has the potential to inhibit thiopurine S-methyltransferase in patients with chronic inflammatory bowel disease); 0.03-0.072 mM for testosterone (IC50: 0.03-0.072 mM); 0.3-0.313 mM for piretanide (IC50: 0.3-0.313 mM); 0.43-0.532 mM for Azathioprine (IC50: 0.43-0.532 mM)
Source tissue: erythrocyte (from patients with chronic inflammatory bowel disease)
Names used: TPMT

Ford, L.T.; Berg, J.D. Determination of thiopurine S-methyltransferase activity in erythrocytes using 6-thioguanine as substrate and a non-extraction liquid chromatographic technique (2003), J. Chromatogr. B, 798, 111-115.
Organisms: Homo sapiens
Substrates and products: S-adenosyl-L-methionine + 6-thioguanine -> S-adenosyl-L-homocysteine + 6-methylthioguanine
Specific activity: determination of thiopurine S-methyltransferase activity in erythrocytes using 6-thioguanine as substrate and a non-extraction liquid chromatographic technique. This method minimzes sample-handling, reduces inherent imprecision, the possibility of laboratory error and has a potential for further automation
Source tissue: erythrocyte
Application: analysis (determination of thiopurine S-methyltransferase activity in erythrocytes using 6-thioguanine as substrate and a non-extraction liquid chromatographic technique. This method minimzes sample-handling, reduces inherent imprecision, the possibility of laboratory error and with the potential for further automation, makes it ideal for use in a regional refferal laboratory)
Names used: TPMT